CellML model, repository Chaste/cellml: Ionic mechanism of electrical alternans

Publication: PMID 11788399

This model is known to run in PCEnv and COR to recreate the published results. The units have been checked and they are consistent.
The duration of a cardiac action potential is largely dependent on the length of the preceding diastolic interval. This relationship is called the action potential duration restitution relation, and if its slope is equal to or greater than 1, and alternation of action potential duration, or electrical alternans, often develops during high frequency pacing. Such rate-dependent electrical alternans may be a precursor to the development of ventricular arrhythmias, especially ventricular fibrillation. In support of this theory, several experiments have demonstrated that when the slope of the restitution relation is greater than 1, rapid pacing induces both alternans and fibrillation in isolated ventricles. However, to date, attempts to intervene with this process have been limited, and alternative, more effective, methods of suppressing alternans need to be identified.
To this end, mathematical models of the ventricular myocyte have been developed, with the ultimate aim of facilitating the discovery of new therapeutic targets. In the model described here in CellML, Jeffrey Fox et al. (2001) have developed a mathematical model of the canine ventricular myocyte. This model was, at least in part, based on the model published by Winslow et al. (1999) (also described in CellML), and it extends this model to reproduce sustained alternans at rapid pacing rates.
The complete original paper reference is cited below:
Ionic mechanism of electrical alternans, Jeffrey J. Fox, Jennifer L. McHarg, and Robert F. Gilmour Jr, 2001, American Journal of Physiology: Heart and Circulatory Physiology , 282, H516-H530. (Full text and PDF versions of the article are available to journal subscribers on the American Journal of Physiology: Heart and Circulatory Physiology website.) PubMed ID: 11788399

Component membrane
  values: V = -94.7 millivolt, R = 8.314 joule per mole kelvin, T = 310 kelvin, F = 96.5 coulomb per millimole, stim_start = 100 millisecond, stim_end = 9000 millisecond, stim_period = 1000 millisecond, stim_duration = 1 millisecond, stim_amplitude = -80 microA per microF
  i_Stim = {stim_amplitude if time >= stim_start and time <= stim_end and time - stim_start - floor((time - stim_start) / stim_period) * stim_period <= stim_duration; otherwise 0}
  d(V)/dtime = -(i_Na + i_Ca + i_CaK + i_Kr + i_Ks + i_to + i_K1 + i_Kp + i_NaCa + i_NaK + i_p_Ca + i_Na_b + i_Ca_b + i_Stim)
Component fast_sodium_current
  values: g_Na = 12.8 milliS per microF, shift_INa_inact = 0 millivolt, perc_reduced_inact_for_IpNa = 0
  E_Na = R * T / F * ln(Na_o / Na_i)
  i_Na = g_Na * m^3 * h * j * (V - E_Na)
Component fast_sodium_current_m_gate
  values: m = 0.00024676
  E0_m = V + 47.13
  alpha_m = 0.32 * E0_m / (1 - exp((-0.1) * E0_m))
  beta_m = 0.08 * exp((-V) / 11)
  d(m)/dtime = alpha_m * (1 - m) - beta_m * m
Component fast_sodium_current_h_gate
  values: h = 0.99869
  alpha_h = 0.135 * exp((V + 80 - shift_INa_inact) / (-6.8))
  beta_h = 7.5 / (1 + exp((-0.1) * (V + 11 - shift_INa_inact)))
  h_inf = alpha_h * (1 - perc_reduced_inact_for_IpNa / 100) / (alpha_h + beta_h) + perc_reduced_inact_for_IpNa / 100
  tau_h = 1 / (alpha_h + beta_h)
  d(h)/dtime = (h_inf - h) / tau_h
Component fast_sodium_current_j_gate
  values: j = 0.99887
  alpha_j = 0.175 * exp((V + 100 - shift_INa_inact) / (-23)) / (1 + exp(0.15 * (V + 79 - shift_INa_inact)))
  beta_j = 0.3 / (1 + exp((-0.1) * (V + 32 - shift_INa_inact)))
  j_inf = alpha_j * (1 - perc_reduced_inact_for_IpNa / 100) / (alpha_j + beta_j) + perc_reduced_inact_for_IpNa / 100
  tau_j = 1 / (alpha_j + beta_j)
  d(j)/dtime = (j_inf - j) / tau_j
Component time_independent_potassium_current
  values: g_K1 = 2.8 milliS per microF, K_mK1 = 13 millimolar
  i_K1 = g_K1 * K1_infinity * K_o / (K_o + K_mK1) * (V - E_K)
Component time_independent_potassium_current_K1_gate
  K1_infinity = 1 / (2 + exp(1.62 * F / (R * T) * (V - E_K)))
Component rapid_activating_delayed_rectifiyer_K_current
  values: g_Kr = 0.0136 milliS per microF
  E_K = R * T / F * ln(K_o / K_i)
  R_V = 1 / (1 + 2.5 * exp(0.1 * (V + 28)))
  i_Kr = g_Kr * R_V * X_kr * sqrt(K_o / 4) * (V - E_K)
Component rapid_activating_delayed_rectifiyer_K_current_X_kr_gate
  values: X_kr = 0.229
  X_kr_inf = 1 / (1 + exp(-2.182 - 0.1819 * V))
  tau_X_kr = 43 + 1 / (exp(-5.495 + 0.1691 * V) + exp(-7.677 - 0.0128 * V))
  d(X_kr)/dtime = (X_kr_inf - X_kr) / tau_X_kr
Component slow_activating_delayed_rectifiyer_K_current
  values: g_Ks = 0.0245 milliS per microF
  E_Ks = R * T / F * ln((K_o + 0.01833 * Na_o) / (K_i + 0.01833 * Na_i))
  i_Ks = g_Ks * X_ks^2 * (V - E_Ks)
Component slow_activating_delayed_rectifiyer_K_current_X_ks_gate
  values: X_ks = 0.0001
  X_ks_infinity = 1 / (1 + exp((V - 16) / (-13.6)))
  tau_X_ks = 1 / (7.19e-05 * (V - 10) / (1 - exp((-0.148) * (V - 10))) + 0.000131 * (V - 10) / (exp(0.0687 * (V - 10)) - 1))
  d(X_ks)/dtime = (X_ks_infinity - X_ks) / tau_X_ks
Component transient_outward_potassium_current
  values: g_to = 0.23815 milliS per microF
  i_to = g_to * X_to * Y_to * (V - E_K)
Component transient_outward_potassium_current_X_to_gate
  values: X_to = 3.742e-05
  alpha_X_to = 0.04516 * exp(0.03577 * V)
  beta_X_to = 0.0989 * exp((-0.06237) * V)
  d(X_to)/dtime = alpha_X_to * (1 - X_to) - beta_X_to * X_to
Component transient_outward_potassium_current_Y_to_gate
  values: Y_to = 1
  alpha_Y_to = 0.005415 * exp((V + 33.5) / (-5)) / (1 + 0.051335 * exp((V + 33.5) / (-5)))
  beta_Y_to = 0.005415 * exp((V + 33.5) / 5) / (1 + 0.051335 * exp((V + 33.5) / 5))
  d(Y_to)/dtime = alpha_Y_to * (1 - Y_to) - beta_Y_to * Y_to
Component plateau_potassium_current
  values: g_Kp = 0.002216 milliS per microF
  i_Kp = g_Kp * Kp_V * (V - E_K)
Component plateau_potassium_current_Kp_gate
  Kp_V = 1 / (1 + exp((7.488 - V) / 5.98))
Component sodium_potassium_pump
  values: i_NaK_max = 0.693 microA per microF, K_mNai = 10 millimolar, K_mKo = 1.5 millimolar
  f_NaK = 1 / (1 + 0.1245 * exp((-0.1) * V * F / (R * T)) + 0.0365 * sigma * exp((-V) * F / (R * T)))
  sigma = 1 / 7 * (exp(Na_o / 67.3) - 1)
  i_NaK = i_NaK_max * f_NaK / (1 + (K_mNai / Na_i)^1.5) * K_o / (K_o + K_mKo)
Component Na_Ca_exchanger
  values: K_mCa = 1380 micromolar, K_mNa = 87.5 millimolar, K_NaCa = 1500 microA per microF, K_sat = 0.2, eta = 0.35
  i_NaCa = K_NaCa / ((K_mNa^3 + Na_o^3) * (K_mCa + Ca_o) * (1 + K_sat * exp((eta - 1) * V * F / (R * T)))) * (exp(eta * V * F / (R * T)) * Na_i^3 * Ca_o - exp((eta - 1) * V * F / (R * T)) * Na_o^3 * Ca_i)
Component sarcolemmal_calcium_pump
  values: K_mpCa = 0.05 micromolar, i_pCa_max = 0.05 microA per microF
  i_p_Ca = i_pCa_max * Ca_i / (K_mpCa + Ca_i)
Component calcium_background_current
  values: g_Cab = 0.0003842 milliS per microF
  E_Ca = R * T / (2 * F) * ln(Ca_o / Ca_i)
  i_Ca_b = g_Cab * (V - E_Ca)
Component sodium_background_current
  values: g_Nab = 0.0031 milliS per microF
  i_Na_b = g_Nab * (V - E_Na)
Component L_type_Ca_current
  values: P_Ca = 2.26e-05 cm per millisecond, P_CaK = 5.79e-07 cm per millisecond, i_Ca_half = -0.265 microA per microF, C_sc = 1 microF per cm2
  i_Ca = i_Ca_max * f * d * f_Ca
  i_Ca_max = P_Ca / C_sc * 4 * V * F^2 / (R * T) * (Ca_i * exp(2 * V * F / (R * T)) - 0.341 * Ca_o) / (exp(2 * V * F / (R * T)) - 1)
  i_CaK = P_CaK / C_sc * f * d * f_Ca / (1 + i_Ca_max / i_Ca_half) * 1000 * V * F^2 / (R * T) * (K_i * exp(V * F / (R * T)) - K_o) / (exp(V * F / (R * T)) - 1)
Component L_type_Ca_current_f_gate
  values: f = 0.983
  f_infinity = 1 / (1 + exp((V + 12.5) / 5))
  tau_f = 30 + 200 / (1 + exp((V + 20) / 9.5))
  d(f)/dtime = (f_infinity - f) / tau_f
Component L_type_Ca_current_d_gate
  values: d = 0.0001
  d_infinity = 1 / (1 + exp((V + 10) / (-6.24)))
  E0_m = V + 40
  tau_d = 1 / (0.25 * exp((-0.01) * V) / (1 + exp((-0.07) * V)) + 0.07 * exp((-0.05) * E0_m) / (1 + exp(0.05 * E0_m)))
  d(d)/dtime = (d_infinity - d) / tau_d
Component L_type_Ca_current_f_Ca_gate
  values: f_Ca = 0.942, K_mfCa = 0.18 micromolar
  f_Ca_infinity = 1 / (1 + (Ca_i / K_mfCa)^3)
  tau_f_Ca = 30
  d(f_Ca)/dtime = (f_Ca_infinity - f_Ca) / tau_f_Ca
Component calcium_dynamics
  values: Ca_i = 0.0472 micromolar, K_mCMDN = 2 micromolar, CMDN_tot = 10 micromolar, V_myo = 2.584e-05 microlitre, A_Cap = 0.0001534 cm2, Ca_SR = 320 micromolar, P_rel = 6 per millisecond, P_leak = 1e-06 per millisecond, K_mCSQN = 600 micromolar, CSQN_tot = 10000 micromolar, V_SR = 2e-06 microlitre, V_up = 0.1 micromolar per millisecond, K_mup = 0.32 micromolar
  J_up = V_up / (1 + (K_mup / Ca_i)^2)
  gamma = 1 / (1 + (2000 / Ca_SR)^3)
  J_rel = P_rel * f * d * f_Ca * (gamma * Ca_SR - Ca_i) / (1 + 1.65 * exp(V / 20))
  J_leak = P_leak * (Ca_SR - Ca_i)
  beta_SR = 1 / (1 + CSQN_tot * K_mCSQN / (K_mCSQN + Ca_SR)^2)
  d(Ca_SR)/dtime = beta_SR * (J_up - J_leak - J_rel) * V_myo / V_SR
  beta_i = 1 / (1 + CMDN_tot * K_mCMDN / (K_mCMDN + Ca_i)^2)
  d(Ca_i)/dtime = beta_i * (J_rel + J_leak - J_up - A_Cap * C_sc / (2 * F * V_myo) * (i_Ca + i_Ca_b + i_p_Ca - 2 * i_NaCa))
Component standard_ionic_concentrations
  values: Na_i = 10 millimolar, Na_o = 138 millimolar, Ca_o = 2000 micromolar, K_i = 149.4 millimolar, K_o = 4 millimolar